Thiazoles
Homo sapiens, Comparative Toxicogenomics Database, MeSH D013844

Thiazoles results in increased activity of protein:
- HSF1 (PMID 34170685)

Interactions in context:
- [Thiazoles binds to indoline] promotes the reaction [1,3-dichloro-2-propanol results in increased expression of ACSL4 protein] (PMID 35870111)
- [Heterocyclic Compounds binds to Thiazoles] which results in decreased expression of BID protein (PMID 19014919)
- Acetylcysteine inhibits the reaction [[Heterocyclic Compounds binds to Thiazoles] which results in increased activity of CASP3 protein] (PMID 19014919)
- [Heterocyclic Compounds binds to Thiazoles] which results in increased activity of CASP3 protein (PMID 19014919)
- Acetylcysteine inhibits the reaction [[Heterocyclic Compounds binds to Thiazoles] which results in increased activity of CASP8 protein] (PMID 19014919)
- [Heterocyclic Compounds binds to Thiazoles] which results in increased activity of CASP8 protein (PMID 19014919)
- CAT inhibits the reaction [[Heterocyclic Compounds binds to Thiazoles] which results in increased abundance of Reactive Oxygen Species] (PMID 19014919)
- Acetylcysteine inhibits the reaction [[Heterocyclic Compounds binds to Thiazoles] which results in increased expression of FAS protein] (PMID 19014919)
- [Heterocyclic Compounds binds to Thiazoles] which results in increased expression of FAS protein (PMID 19014919)
- [Thiazoles binds to indoline] promotes the reaction [1,3-dichloro-2-propanol results in decreased expression of FTH1 protein] (PMID 35870111)
- [Thiazoles binds to indoline] promotes the reaction [1,3-dichloro-2-propanol results in decreased expression of GPX4 protein] (PMID 35870111)
- [Thiazoles binds to indoline] promotes the reaction [1,3-dichloro-2-propanol results in decreased expression of HMOX1 protein] (PMID 35870111)
- Dithiothreitol inhibits the reaction [Thiazoles analog inhibits the reaction [IL5 protein binds to IL5RA protein]] (PMID 7957178)
- Thiazoles analog inhibits the reaction [IL5 protein binds to IL5RA protein] (PMID 7957178)
- Thiazoles binds to and results in increased activity of RARG protein (PMID 17076708)
- [Thiazoles binds to indoline] promotes the reaction [1,3-dichloro-2-propanol results in decreased expression of SLC40A1 protein] (PMID 35870111)
- [Thiazoles binds to indoline] promotes the reaction [1,3-dichloro-2-propanol results in decreased expression of SLC7A11 protein] (PMID 35870111)

Effects on cell and tissue processes:
- [Thiazoles binds to indoline] promotes the reaction [1,3-dichloro-2-propanol results in increased glutathione metabolic process], in Hep G2 Cells (PMID 35870111)
- [Thiazoles binds to indoline] promotes the reaction [[1,3-dichloro-2-propanol results in increased glutathione metabolic process] which results in decreased abundance of Glutathione], in Hep G2 Cells (PMID 35870111)
- [Thiazoles binds to indoline] promotes the reaction [1,3-dichloro-2-propanol results in decreased iron ion homeostasis], in Hep G2 Cells (PMID 35870111)
- [Thiazoles binds to indoline] promotes the reaction [[1,3-dichloro-2-propanol results in decreased iron ion homeostasis] which results in increased abundance of Iron], in Hep G2 Cells (PMID 35870111)
- [Thiazoles binds to indoline] promotes the reaction [1,3-dichloro-2-propanol results in increased lipid oxidation], in Hep G2 Cells (PMID 35870111)
- [Thiazoles binds to indoline] promotes the reaction [[1,3-dichloro-2-propanol results in increased lipid oxidation] which results in increased abundance of Malondialdehyde], in Hep G2 Cells (PMID 35870111)
- [Thiazoles binds to indoline] promotes the reaction [1,3-dichloro-2-propanol results in increased negative regulation of mitochondrial membrane potential], in Hep G2 Cells (PMID 35870111)
- [Thiazoles binds to indoline] promotes the reaction [1,3-dichloro-2-propanol results in increased negative regulation of protein import into nucleus], in Hep G2 Cells (PMID 35870111)
- [Thiazoles binds to indoline] promotes the reaction [[1,3-dichloro-2-propanol results in increased negative regulation of protein import into nucleus] which affects the localization of and results in decreased activity of NFE2L2 protein], in Hep G2 Cells (PMID 35870111)
- [Thiazoles binds to indoline] promotes the reaction [1,3-dichloro-2-propanol results in increased positive regulation of reactive oxygen species biosynthetic process], in Hep G2 Cells (PMID 35870111)
